Curated chemical-gene interactions, Comparative Toxicogenomics Database
Organism: Danio rerio

The compound results in decreased expression of mRNA:
- atp2a1, atp2a2a, bcl2a, hmox1a, nfe2l2a, ryr2a, sod1, sod2 (PMID 37718569)

The compound results in increased expression of mRNA:
- baxa, casp3a (PMID 37718569)

Effects on cell and tissue processes:
- the compound results in increased positive regulation of apoptotic process, in Embryo, Nonmammalian (PMID 37718569)
- the compound results in increased positive regulation of reactive oxygen species biosynthetic process, in Embryo, Nonmammalian (PMID 37718569)

Compound: narcissin flavonol (MeSH C031062)
